Pathway figure: Basic S metabolism
Paper: Disulfidptosis in tumor progression. Senlin Wan, et al. Cell Death Discov. 2025;11(NA). PMC12038022, F1

Caption: Cysteine is imported through the excitatory amino acid transporter 3 (EAAT3) and the alanine, serine, and cysteine transporter (ASCT). Its oxidized form cystine is transported by the transporter system xc−. Once inside the cell, cystine is rapidly reduced to cysteine by thioredoxin reductase 1 (TRR1) or glutathione (GSH). Cysteine is consumed via various metabolic pathways such as protein synthesis and the production of sulfur-containing molecules such as glutathione, taurine, lanolinothioneine, coenzyme A, and the gaseous signaling molecule hydrogen sulfide (H2S). Methionine is converted to cysteine via sulfur transformation. This figure was created with Figdraw
